Pyridoxine 5'-phosphate biosynthesis in Mycobacterium bovis (strain ATCC BAA-935 / AF2122/97)

Class: Cofactor biosynthesis

Sub-pathway: pyridoxine 5'-phosphate from D-erythrose 4-phosphate
Step 3 of 5: Putative phosphoserine aminotransferase, gene serC (BQ2027_MB0908C), UniProt P63515, EC 2.6.1.52
  O-phospho-L-serine + 2-oxoglutarate = 3-phosphooxypyruvate + L-glutamate [RHEA:14329]
  4-(phosphooxy)-L-threonine + 2-oxoglutarate = (R)-3-hydroxy-2-oxo-4-phosphooxybutanoate + L-glutamate [RHEA:16573]
  Cofactors: pyridoxal 5'-phosphate
  Location: Cytoplasm
  Function: Catalyzes the reversible conversion of 3-phosphohydroxypyruvate to phosphoserine and of 3-hydroxy-2-oxo-4-phosphonooxybutanoate to phosphohydroxythreonine.
  Evidence for the pathway: by sequence model
